# hsa-miR-4632-5p

Organism: Homo sapiens
Source: miRTarBase
Content: experimentally tested microRNA to target interactions; genes are those of the organism named

Weak evidence from HITS-CLIP, PMID 19536157 (4):
CDCA4, CDH5, LCE1A, SNX12

Weak evidence from HITS-CLIP, PMID 23313552 (5):
- MAU2 (MAU2 sister chromatid cohesion factor)
- ATP1B3 (ATPase Na+/K+ transporting subunit beta 3)
- SRCAP (Snf2 related CREBBP activator protein)
- FOLR1 (folate receptor alpha)
- DCUN1D5 (defective in cullin neddylation 1 domain containing 5)

Weak evidence from HITS-CLIP, PMID 23824327 (5):
- IQSEC1 (IQ motif and Sec7 domain ArfGEF 1)
- MPHOSPH8 (M-phase phosphoprotein 8)
- PMEPA1 (prostate transmembrane protein, androgen induced 1)
- THBD (thrombomodulin)
- XKR4 (XK related 4)

Weak evidence from HITS-CLIP, PMID 27418678 (1):
SH3TC2

Weak evidence from PAR-CLIP, PMID 20371350 (3):
- BCL2L12 (BCL2 like 12)
- SLC6A9 (solute carrier family 6 member 9)
- ZNF322P1 (zinc finger protein 322 pseudogene 1)

Weak evidence from PAR-CLIP, PMID 21572407 (3):
- AURKA (aurora kinase A)
- SH3GLB1 (SH3 domain containing GRB2 like, endophilin B1)
- ZMAT4 (zinc finger matrin-type 4)

Weak evidence from PAR-CLIP, PMID 22012620 (5):
- FRK (fyn related Src family tyrosine kinase)
- CRIPTO3 (cripto, EGF-CFC family member 3)
- N4BP1 (NEDD4 binding protein 1)
- RBMS2 (RNA binding motif single stranded interacting protein 2)
- PUM2 (pumilio RNA binding family member 2)

Weak evidence from PAR-CLIP, PMID 22100165 (3):
- AGO1 (argonaute RISC component 1)
- AIRIM (AFG2 interacting ribosome maturation factor)
- CTIF (cap binding complex dependent translation initiation factor)

Weak evidence from PAR-CLIP, PMID 22291592 (1):
KMT2A

Weak evidence from PAR-CLIP, PMID 23446348 (7):
- SMUG1 (single-strand-selective monofunctional uracil-DNA glycosylase 1)
- NABP1 (nucleic acid binding protein 1)
- NUP62 (nucleoporin 62)
- FBXO41 (F-box protein 41)
- YTHDF3 (YTH N6-methyladenosine RNA binding protein F3)
- CDKN1B (cyclin dependent kinase inhibitor 1B)
- EVX1 (even-skipped homeobox 1)

Weak evidence from PAR-CLIP, PMID 23592263 (43):
- ATP6V0A2 (ATPase H+ transporting V0 subunit a2)
- NOC2L (NOC2 like nucleolar associated transcriptional repressor)
- KCNH1 (potassium voltage-gated channel subfamily H member 1)
- LMNB2 (lamin B2)
- HOXC4 (homeobox C4)
- TXNIP (thioredoxin interacting protein)
- SUV39H1 (SUV39H1 histone lysine methyltransferase)
- SRSF1 (serine and arginine rich splicing factor 1)
- AMOTL2 (angiomotin like 2)
- GJB1 (gap junction protein beta 1)
- CAVIN1 (caveolae associated protein 1)
- NEUROD2 (neuronal differentiation 2)
- BCL7B (BAF chromatin remodeling complex subunit BCL7B)
- UPK2 (uroplakin 2)
- SSTR1 (somatostatin receptor 1)
- RGMB (repulsive guidance molecule BMP co-receptor b)
- SDC2 (syndecan 2)
- PPM1L (protein phosphatase, Mg2+/Mn2+ dependent 1L)
- ZNF444 (zinc finger protein 444)
- MEX3A (mex-3 RNA binding family member A)
- CDC42SE1 (CDC42 small effector 1)
- TIMM22 (translocase of inner mitochondrial membrane 22)
- BICRAL (BICRA like chromatin remodeling complex associated protein)
- PACSIN1 (protein kinase C and casein kinase substrate in neurons 1)
- TMPRSS5 (transmembrane serine protease 5)
- TMEM109 (transmembrane protein 109)
- MARK2 (microtubule affinity regulating kinase 2)
- ALS2CL (ALS2 C-terminal like)
- RPL13A (ribosomal protein L13a)
- DNM2 (dynamin 2)
- CBX5 (chromobox 5)
- AMER1 (APC membrane recruitment protein 1)
- ZSWIM4 (zinc finger SWIM-type containing 4)
- RPS24 (ribosomal protein S24)
- TBC1D2B (TBC1 domain family member 2B)
- MIDN (midnolin)
- ATXN7L3B (ataxin 7 like 3B)
- EXT2 (exostosin glycosyltransferase 2)
- SYT7 (synaptotagmin 7)
- KMT2D (lysine methyltransferase 2D)
- CTDNEP1 (CTD nuclear envelope phosphatase 1)
- REEP5 (receptor accessory protein 5)
- GXYLT2 (glucoside xylosyltransferase 2)

Weak evidence from PAR-CLIP, PMID 24398324 (4):
- GIGYF1 (GRB10 interacting GYF protein 1)
- CCNL1 (cyclin L1)
- SOD2 (superoxide dismutase 2)
- RAB25 (RAB25, member RAS oncogene family)

Weak evidence from PAR-CLIP, PMID 26701625 (37):
- ACACA (acetyl-CoA carboxylase alpha)
- BCL2L1 (BCL2 like 1)
- BSN (bassoon presynaptic cytomatrix protein)
- CAPS (calcyphosine)
- CBX6 (chromobox 6)
- CDKN1A (cyclin dependent kinase inhibitor 1A)
- CHCHD10 (coiled-coil-helix-coiled-coil-helix domain containing 10)
- FKBP8 (FKBP prolyl isomerase 8)
- FZR1 (fizzy and cell division cycle 20 related 1)
- GAN (gigaxonin)
- GDF15 (growth differentiation factor 15)
- LDB1 (LIM domain binding 1)
- LUZP1 (leucine zipper protein 1)
- MLLT1 (MLLT1 super elongation complex subunit)
- NACC2 (NACC family member 2)
- NFE2L1 (NFE2 like bZIP transcription factor 1)
- NPLOC4 (NPL4 homolog, ubiquitin recognition factor)
- NR1H2 (nuclear receptor subfamily 1 group H member 2)
- NUMBL (NUMB like endocytic adaptor protein)
- PLAGL2 (PLAG1 like zinc finger 2)
- PRSS8 (serine protease 8)
- RANGAP1 (Ran GTPase activating protein 1)
- RCOR1 (REST corepressor 1)
- REEP4 (receptor accessory protein 4)
- RHBDF2 (rhomboid 5 homolog 2)
- RHOG (ras homolog family member G)
- RPAP1 (RNA polymerase II associated protein 1)
- SBNO1 (strawberry notch homolog 1)
- SEC61A1 (SEC61 translocon subunit alpha 1)
- SLC25A22 (solute carrier family 25 member 22)
- SOCS7 (suppressor of cytokine signaling 7)
- SOWAHC (sosondowah ankyrin repeat domain family member C)
- TFAP2A (transcription factor AP-2 alpha)
- TM9SF4 (transmembrane 9 superfamily member 4)
- TPI1 (triosephosphate isomerase 1)
- TRPV2 (transient receptor potential cation channel subfamily V member 2)
- TTYH3 (tweety family member 3)

Weak evidence from PAR-CLIP, PMID 27292025 (12):
ABCG4, ARL6IP1, DRG1, EIF5AL1, LINC03040, MCFD2, NUDT3, POTEG, POTEM, RPL41, RUBCNL, ZNF614
